PIK3R1 (Homo sapiens): relations recorded in HumanCyc
These relations were computed from reaction records, so a cited paper may support only one of the underlying steps.

PIK3R1 catalyses a step that precedes the step catalysed by INPP5E [PMID 2174051, 7624799, 7713498, 8246984, 9113989, 10358929 and 4 more]; INPP5F [PMID 11274189, 19036708].